Organism: Pseudoalteromonas translucida (strain TAC 125)

Sub-pathway: precorrin-2 from uroporphyrinogen III
Step 1 of 1: Siroheme synthase, gene cysG (PSHAa0213), UniProt Q3ILQ9, EC 2.1.1.107, 1.3.1.76, 4.99.1.4
  uroporphyrinogen III + 2 S-adenosyl-L-methionine = precorrin-2 + 2 S-adenosyl-L-homocysteine + H(+) [RHEA:32459]
  precorrin-2 + NAD(+) = sirohydrochlorin + NADH + 2 H(+) [RHEA:15613]
  siroheme + 2 H(+) = sirohydrochlorin + Fe(2+) [RHEA:24360]
  Evidence for the pathway: by sequence model

Sub-pathway: sirohydrochlorin from precorrin-2
Step 1 of 1: Siroheme synthase, gene cysG (PSHAa0213), UniProt Q3ILQ9, EC 2.1.1.107, 1.3.1.76, 4.99.1.4
  uroporphyrinogen III + 2 S-adenosyl-L-methionine = precorrin-2 + 2 S-adenosyl-L-homocysteine + H(+) [RHEA:32459]
  precorrin-2 + NAD(+) = sirohydrochlorin + NADH + 2 H(+) [RHEA:15613]
  siroheme + 2 H(+) = sirohydrochlorin + Fe(2+) [RHEA:24360]
  Evidence for the pathway: by sequence model

Sub-pathway: siroheme from sirohydrochlorin
Step 1 of 1: Siroheme synthase, gene cysG (PSHAa0213), UniProt Q3ILQ9, EC 2.1.1.107, 1.3.1.76, 4.99.1.4
  uroporphyrinogen III + 2 S-adenosyl-L-methionine = precorrin-2 + 2 S-adenosyl-L-homocysteine + H(+) [RHEA:32459]
  precorrin-2 + NAD(+) = sirohydrochlorin + NADH + 2 H(+) [RHEA:15613]
  siroheme + 2 H(+) = sirohydrochlorin + Fe(2+) [RHEA:24360]
  Evidence for the pathway: by sequence model

Pathway: siroheme biosynthesis (porphyrin-containing compound metabolism) in Pseudoalteromonas translucida (strain TAC 125).
